One subsystem of iRC1080, a genome-scale metabolic model of Chlamydomonas reinhardtii: 13 reactions and 11 genes.

1. Dimethylbenzimidazole-riboflavin conversion
   5,6-Dimethylbenzimidazole + H2O + Ammonium + Nicotinate D-ribonucleotide + 3 O2 <-> 3 Formate + 5 H+ + Phosphate + Riboflavin C17H20N4O6  (cytosol)

2. Riboflavin kinase, EC 2.7.1.26
   ATP + Riboflavin C17H20N4O6 -> ADP + FMN C17H19N4O9P + H+  (cytosol)
   Genes: CRv4_Au5_s13_g5211_t1 or CRv4_Au5_s6_g13629_t1

3. ATP:FMN adenylyltransferase, EC 2.7.7.2
   ATP + FMN C17H19N4O9P + 2 H+ -> FAD + Diphosphate  (cytosol)
   Genes: CRv4_Au5_s13_g4911_t1 or CRv4_Au5_s6_g13629_t1

4. Acid phosphatase (FMN), EC 3.1.3.102, 3.1.3.2
   FMN C17H19N4O9P + H2O -> Phosphate + Riboflavin C17H20N4O6  (cytosol)
   Genes: CRv4_Au5_s16_g6782_t1

5. GTP 7,8-8,9-dihydrolase (diphosphate-forming)
   GTP + 3 H2O -> 2 5 Diamino 6 hydroxy 4 5 phosphoribosylamino pyrimidine C9H14N5O8P + Formate + 2 H+ + Diphosphate  (chloroplast)
   Genes: CRv4_Au5_s14_g5468_t1 or CRv4_Au5_s9_g15352_t1

6. 2,5-Diamino-6-hydroxy-4-(5-phosphoribosylamino)-pyrimidine 2-aminohydrolase
   2 5 Diamino 6 hydroxy 4 5 phosphoribosylamino pyrimidine C9H14N5O8P + H2O -> 5-Amino-6-(5'-phosphoribosylamino)uracil + Ammonium  (chloroplast)
   Genes: CRv4_Au5_s12_g4183_t1

7. 5-amino-6-(5-phosphoribitylamino)uracil:NADP+ 1'-oxidoreductase, EC 1.1.1.193
   5-Amino-6-(5'-phosphoribosylamino)uracil + H+ + NADPH -> 5-Amino-6-(5'-phosphoribitylamino)uracil + NADP+  (chloroplast)
   Genes: CRv4_Au5_s17_g7623_t1

8. 5-Amino-6-(1-D-ribitylamino)uracil synthase, EC 3.1.3.104, 3.1.3.-
   5-Amino-6-(5'-phosphoribitylamino)uracil + H2O -> 4-(1-D-Ribitylamino)-5-aminouracil + Phosphate  (chloroplast)

9. 6,7-Dimethyl-8-(1-D-ribityl)lumazine:6,7-dimethyl-8-(1-D-ribityl) lumazine 2,3-butanediyltransferase, EC 2.5.1.9, 2.5.1.78
   4-(1-D-Ribitylamino)-5-aminouracil + 3,4-dihydroxy-2-butanone 4-phosphate -> 6,7-Dimethyl-8-(1-D-ribityl)lumazine + 2 H2O + H+ + Phosphate  (chloroplast)
   Genes: CRv4_Au5_s2_g8580_t1

10. Riboflavin synthase, EC 2.5.1.9
   2 6,7-Dimethyl-8-(1-D-ribityl)lumazine + H+ -> 4-(1-D-Ribitylamino)-5-aminouracil + Riboflavin C17H20N4O6  (chloroplast)
   Genes: CRv4_Au5_s6_g13328_t1

11. Nicotinate-nucleotide dimethylbenzimidazole phosphoribosyltransferase, EC 2.4.2.21
   5,6-Dimethylbenzimidazole + Nicotinate D-ribonucleotide -> N1-(5-Phospho-alpha-D-ribosyl)-5,6-dimethylbenzimidazole + H+ + Nicotinate  (cytosol)
   Genes: CRv4_Au5_s12_g4175_t1

12. Alpha-ribazole 5-phosphate phosphatase, EC 3.1.3.73
   N1-(5-Phospho-alpha-D-ribosyl)-5,6-dimethylbenzimidazole + H2O -> Phosphate + N1-(alpha-D-ribosyl)-5,6-dimethylbenzimidazole  (cytosol)

13. D-ribulose 5-phosphate formate-lyase
   Alpha-D-Ribose 5-phosphate -> 3,4-dihydroxy-2-butanone 4-phosphate + Formate + H+  (chloroplast)
   Genes: CRv4_Au5_s14_g5468_t1

Subsystem: Riboflavin metabolism